MNXR181754: aldehyde dehydrogenase [NAD(P)+]

Reaction: NADH + perillate = (2E)-geranial + NAD(+) + H2O
Not balanced or not checked.
EC numbers: 1.2.1.5 (aldehyde dehydrogenase [NAD(P)(+)])

The same reaction in each source database:
- ModelSEED rxn36437 (aldehyde dehydrogenase [NAD(P)+]; ALDEHYDE-DEHYDROGENASE-NADORNOP+-RXN.c.metaexp.CPD-12443_GERANIAL_NAD_NADH; ALDH; aldehyde:NAD(P)+ oxidoreductase): H2O + NAD + Geranial = NADH + 4 H+ + Perillic acid
